The heme transporter, heme-responsive gene protein (HRG) Family (TC 2.A.110)
============================================================

Transporter Classification Database family. Class 2: Electrochemical Potential-driven Transporters; subclass 2.A: Porters (uniporters, symporters, antiporters).

Caenorhabditis elegans and human HRG-1-related proteins are conserved, membrane-bound permeases that bind and translocate heme in metazoan cells. Yuan et al. (2012) showed that cellular import of heme by HRG-1-related proteins from worms and humans require strategically located amino acids that are topologically conserved across species. The endosomal CeHRG-1 required both a specific histidine in the predicted second TMS and the FARKY motif in the C-terminal tail for heme transport. By contrast, the plasma membrane CeHRG-4 protein transports heme by utilizing a histidine in the exoplasmic (E2) loop and the FARKY motif. Optimal activity under heme limiting conditions, however, requires histidine in the E2 loop of CeHRG-1 and tyrosine in TMS2 of CeHRG-4. An analogous system exists in humans because mutation of the synonymous histidine in TMS2 of hHRG-1 eliminates heme transport activity, implying an evolutionarily conserved heme transport mechanism that predates vertebrate origins. These results support a model in which heme is translocated across membranes facilitated by conserved amino acids positioned on the exoplasmic, cytoplasmic, and transmembrane regions of HRG-1-related proteins (Yuan et al. 2012).

Adult humans have about 25 trillion red blood cells (RBCs), and each second they recycle about 5 million RBCs by erythrophagocytosis (EP) in macrophages of the reticuloendothelial system. White et al (2013) showed that the mammalian homolog of HRG1, a transmembrane heme permease in C. elegans, is essential for macrophage iron homeostasis and transports heme from the phagolysosome to the cytoplasm during EP. HRG1 is strongly expressed in macrophages of the reticuloendothelial system and specifically localizes to the phagolysosomal membranes during EP. Depletion of Hrg1 in mouse macrophages caused attenuation of heme transport from the phagolysosomal compartment, and missense polymorphisms in human HRG1 proved to be defective in heme transport. The results revealed that human HRG1 is the long-sought heme transporter for heme-iron recycling in macrophages and suggested that genetic variations in HRG1 could be modifiers of human iron metabolism.

The reaction catalyzed by HRG1 is:

heme (lysosome) → heme (cytoplasm)